Choline and betaine metabolism
Mus musculus, MitoCarta3.0 (Rath et al. 2021, PMID:33174596)

Parent terms: is a Vitamin metabolism

Members (7):
- Sardh (sarcosine dehydrogenase): (matrix)
- Chdh (choline dehydrogenase): (inner membrane)
- Dmgdh (dimethylglycine dehydrogenase precursor): (matrix)
- Etfa (electron transferring flavoprotein, alpha polypeptide): (matrix)
- Etfb (electron transferring flavoprotein, beta polypeptide): (matrix)
- Aldh7a1 (aldehyde dehydrogenase family 7, member A1): (matrix)
- Etfdh (electron transferring flavoprotein, dehydrogenase): (inner membrane)
